Immunorecognition of RNA/DNA fiber NANPs via the cGAS-STING signaling pathway can be regulated through functionalization with aptamers
Immunostimulation
of Fibrous Nucleic Acid Nanoparticles
Can be Modulated through Aptamer-Based Functional Moieties: Unveiling
the Structure–Activity Relationship and Mechanistic Insights. Laura
P. Rebolledo, et al. ACS Appl Mater Interfaces. 2024 Feb 21;16(7). PMC10895590, F6

Immunorecognition of RNA/DNA fiber NANPs via the cGAS-STING signaling pathway can be regulated through functionalization with aptamers. The summarizing schematic depicts trafficking and immunostimulation following treatment with nonfunctional fibers and positive control (cGAMP); and the absence of activation in response to fibers functionalized with four aptamers per repeating unit. Orange clouds represent Lipofectamine 2000 (L2K) used for the delivery of all fiber NANPs to the cells

Candidate Homo sapiens genes, from OCR of the figure and alias matching: CGAS, TBK1, IRF3
